Complex: Neuronal nicotinic acetylcholine receptor complex, alpha2-beta4
Organism: Homo sapiens
Complex Portal accession: CPX-2190
Also called: ionotropic acetylcholine receptor complex; neuronal nicotinic acetylcholine-gated receptor complex; neuronal nicotinic acetylcholine-gated receptor-channel complex; neuronal acetylcholine receptor; alpha2-beta4; neuronal nicotinic cholinergic receptor complex, alpha2-beta4; neuronal nicotinic acetylcholine-gated cation channel complex; neuronal nicotinic acetylcholine-gated ion channel complex
Assembly: Heteropentamer

A ligand-gated ion channel receptor complex that is sensitive to endogenous achetylcholine and exogenous nicotinic agents. Ligand binding causes a conformational change of the receptor resulting in the formation of a pore that is permeable to Na+ and/or Ca2+ (inward) and K+ (outward) thereby depolarising the neuron. Mediates fast, short-lived synaptic transmission of neurotransmitters. Upregulated by pro-inflammatory cytokines, like TNF-alpha.

Properties: Pentamer with probable stoichiometry of 2:3 or 3:2. The alpha subunit always supplies the ‘plus’-side of the ligand binding interface and determines ligand affinity whilst any subunit can supply the ‘minus’-binding side which determines ligand selectivity. At least two ligand binding sides are present. Each subunit has four transmembrane domains and the transmembrane domains 2 line the channel influencing channel conductance and ion selectivity. Signal sequences guide cotranslational assembly in the ER membrane. Palmitoylation of cysteine residues during assembly influence cell-specific expression on the plasma membrane. N-linked, NH2-terminal glycosylation is required for insertion into the plasma membrane. Phosphorylation of the cytoplasmic loop regulates assembly, expression and function. MW ~290 kD for pentamer.

Gene Ontology: nicotinic acetylcholine-gated receptor-channel complex (GO:0005892); membrane depolarization (GO:0051899); acetylcholine-gated cation channel activity (GO:0022848); acetylcholine binding (GO:0042166)

Components:
- CHRNB4 processed chain (Neuronal acetylcholine receptor subunit beta-4, UniProt P30926-PRO_0000000389)
- CHRNA2 processed chain (Neuronal acetylcholine receptor subunit alpha-2, UniProt Q15822-PRO_0000000340)

Ligands: acetylcholine (CHEBI:15355); nicotine (CHEBI:18723)
Disease: Epilepsy; Susceptibility to nicotine dependence: Long term nicotine use can lead to neural adaptation either through post-translational upregulation of receptors at the plasma membrane, especially the high-affinity alpha4-beta2 type, or desensitisation or permanent inactivation affecting endogenous acetylcholine activation and pre-synaptic dopamine release.
Rhea reactions: RHEA:34963, RHEA:29463, RHEA:29671
ChEMBL targets: CHEMBL2109230
Evidence: biological system reconstruction evidence based on paralogy evidence used in manual assertion (ECO:0005546)
References: PMID 22309577, PMID 25460185, PMID 19498417, PMID 19126755, PMID 10353988, PMID 19481063